MAPT
Type: protein
Organism: Homo sapiens
Identifier: P10636-5
Protein name: Microtubule-associated protein tau

Curated causal relations that act on it:
- AMPK (complex: PRKAB2, PRKAG1, PRKAA2, PRKAA1, PRKAG3, PRKAG2, PRKAB1) down-regulates the activity of MAPT by phosphorylation at Ser262 (NVKSKIGsTENLKHQ), Thr231 (KKVAVVRtPPKSPSS).
  Evidence (PMID 21204788; in vitro): AMPK phosphorylation inhibits tau binding of microtubules. In order to study further the phosphorylation of tau by AMPK, we compared phosphorylation of tau by MARK4 or AMPK using a panel of phospho-tau antibodies (Figure 2A). Five phosphorylation sites common to both kinases were identified (Thr231, Ser262, Ser356, Ser396 and Ser422). In addition, AMPK, but not MARK4, was capable of phosphorylating Ser214 (Figure 2A).
- MARK4 (MAP/microtubule affinity-regulating kinase 4) down-regulates the activity of MAPT by phosphorylation at Ser262 (NVKSKIGsTENLKHQ), Thr231 (KKVAVVRtPPKSPSS).
  Evidence (PMID 21204788; in vitro): AMPK phosphorylation inhibits tau binding of microtubules. In order to study further the phosphorylation of tau by AMPK, we compared phosphorylation of tau by MARK4 or AMPK using a panel of phospho-tau antibodies (Figure 2A). Five phosphorylation sites common to both kinases were identified (Thr231, Ser262, Ser356, Ser396 and Ser422). In addition, AMPK, but not MARK4, was capable of phosphorylating Ser214 (Figure 2A).